Pathway: UMP biosynthesis via salvage pathway
Organism: Dictyostelium discoideum (Social amoeba)

Class: Pyrimidine metabolism

Sub-pathway: UMP from uracil
Step 1 of 1: Uracil phosphoribosyltransferase, gene uprt, UniProt Q55GQ6, EC 2.4.2.9
  UMP + diphosphate = 5-phospho-alpha-D-ribose 1-diphosphate + uracil [RHEA:13017]
  Cofactors: Mg(2+)
  Regulation: Allosterically activated by GTP.

Sub-pathway: UMP from uridine
Step 1 of 1: Uridine-cytidine kinase A, gene udkA, UniProt Q55EL3, EC 2.7.1.48
  uridine + ATP = UMP + ADP + H(+) [RHEA:16825]
  cytidine + ATP = CMP + ADP + H(+) [RHEA:24674]
Step 1 of 1: Uridine-cytidine kinase B, gene udkB, UniProt Q8T154, EC 2.7.1.48
  uridine + ATP = UMP + ADP + H(+) [RHEA:16825]
  cytidine + ATP = CMP + ADP + H(+) [RHEA:24674]
  Function: Catalyzes the conversion of uridine into uridine monophosphate and cytidine into cytidine monophosphate in the pyrimidine salvage pathway.
Step 1 of 1: Uridine-cytidine kinase C, gene udkC, UniProt Q54R62, EC 2.7.1.48
  uridine + ATP = UMP + ADP + H(+) [RHEA:16825]
  cytidine + ATP = CMP + ADP + H(+) [RHEA:24674]
Step 1 of 1: Uridine-cytidine kinase D, gene udkD, UniProt Q9GNF0, EC 2.7.1.48
  uridine + ATP = UMP + ADP + H(+) [RHEA:16825]
  cytidine + ATP = CMP + ADP + H(+) [RHEA:24674]
